CFTR (cystic fibrosis transmembrane conductance regulator (ATP-binding cassette sub-family C, member 7))
Signalling relations curated in SPIKE. Organism: Homo sapiens.

- Interacts with: XPNPEP3 (Y2H) [PMID 17145710]; THEM6 (Y2H) [PMID 17145710]; CDH1 (Y2H) [PMID 17145710]; ATP2A3 (Y2H) [PMID 17145710]; LIMA1 (Y2H) [PMID 17145710]; ADCY8 (Y2H) [PMID 17145710]; MUC13 (Y2H) [PMID 17145710]; SEC61A2 (Y2H) [PMID 17145710]; CAPRIN1 (Y2H) [PMID 17145710]; TJP3 (Y2H) [PMID 17145710]; VPS4A (Y2H) [PMID 17145710]; CALU (Y2H) [PMID 17145710]; CLINT1 (Y2H) [PMID 17145710]; GOPC (Y2H) [PMID 12471024, 17145710]; PPP2R1A (Y2H) [PMID 15936019, 17145710]; PLD2 (Y2H) [PMID 17145710]; PSAP (Y2H) [PMID 17145710]; LIN7C (Y2H) [PMID 17145710]; PSMD2 (Y2H) [PMID 17145710]; PSME2 (Y2H) [PMID 17145710]; PRKDC (Y2H) [PMID 17145710]; SNX4 (Y2H) [PMID 17145710]; COPB1 (Y2H) [PMID 17145710]; RCN1 (Y2H) [PMID 17145710]; RCN2 (Y2H) [PMID 17145710]
- Interacts with: APOA2 (Y2H) [PMID 17145710]; CLCA1 (Y2H) [PMID 17145710]; CLCN3 [PMID 12471024]; CLTA (Y2H) [PMID 17145710]; RNF5 (Y2H) [PMID 17145710]; KPNB1 (Y2H) [PMID 17145710]; CSTB (Y2H) [PMID 17145710]; SEC61A1 (Y2H) [PMID 17145710]; CSPG4 [PMID 16901789]; CSE1L (Y2H) [PMID 17145710]; RPS27A (Y2H) [PMID 17145710]; RYK (Y2H) [PMID 17145710]; RYR2 (Y2H) [PMID 17145710]; S100A9 (Y2H) [PMID 17145710]; S100A7 (Y2H) [PMID 17145710]; DAB2 (Y2H) [PMID 17145710]; TMEM43 (Y2H) [PMID 17145710]; CLTCL1 (Y2H) [PMID 17145710]; SNHG32 (Y2H) [PMID 17145710]; DERL1 (Y2H) [PMID 16901789, 17145710]; TMOD3 (Y2H) [PMID 17145710]; SFXN3 (Y2H) [PMID 17145710]; EMD (Y2H) [PMID 17145710]; DNAJB1 (Y2H) [PMID 17145710]; HSPA5 (Y2H) [PMID 17145710]
- Interacts with: HSPA2 (Y2H) [PMID 17145710]; HSPA1L (Y2H) [PMID 17145710]; DNAJA1 (Y2H) [PMID 17145710]; HSPA1A (Y2H) [PMID 17145710]; SNX9 (Y2H) [PMID 17145710]; HSPD1 (Y2H) [PMID 17145710]; HSP90AB1 (Y2H) [PMID 17145710]; HSPB1 (Y2H) [PMID 17145710]; HSPA8 [PMID 19878303]; HSPA9 (Y2H) [PMID 17145710]; UBE3A (Y2H) [PMID 17145710]; VCP (Y2H) [PMID 17145710]; WFS1 (Y2H) [PMID 17145710]; XPO1 (Y2H) [PMID 17145710]; CANX (Y2H) [PMID 12208510, 17145710]; AHSA1 (Y2H) [PMID 17145710]; RACK1 (Y2H) [PMID 17145710]; TFG (Y2H) [PMID 17145710]; BCR (Y2H) [PMID 15494376, 17145710]; IPO7 (Y2H) [PMID 17145710]; SPTLC1 (Y2H) [PMID 17145710]; LGALS4 (Y2H) [PMID 17145710]; LGALS3 (Y2H) [PMID 17145710]; LMO7 (Y2H) [PMID 17145710]; FAM120A (Y2H) [PMID 17145710]
- Interacts with: EPCAM (Y2H) [PMID 17145710]; LMNA (Y2H) [PMID 17145710]; CFTR (IP) [PMID 11051556]; CFTR (IP) [PMID 11051556]; CAPNS1 (Y2H) [PMID 17145710]; IL1RAPL1 (Y2H) [PMID 17145710]; ATP2A2 (Y2H) [PMID 17145710]; SQOR (Y2H) [PMID 17145710]; EPS8 (Y2H) [PMID 17145710]; SH3BGRL2 (Y2H) [PMID 17145710]; REPS1 (Y2H) [PMID 17145710]; AIFM1 (Y2H) [PMID 17145710]; ATAD3A (Y2H) [PMID 17145710]; WSB1 (Y2H) [PMID 17145710]; TPM3 (Y2H) [PMID 17145710]; PLEKHA6 (Y2H) [PMID 17145710]; HAX1 (Y2H) [PMID 17145710]; SVIL (Y2H) [PMID 17145710]; PDCD6 (Y2H) [PMID 17145710]; BCAP31 (IP) [PMID 18555783]; ELOB (Y2H) [PMID 17145710]; ELOC (Y2H) [PMID 17145710]; FAT1 (Y2H) [PMID 17145710]; TJP1 (Y2H) [PMID 17145710]; TIAM1 (Y2H) [PMID 17145710]
- Interacts with: MUC2 (Y2H) [PMID 17145710]; FLOT2 (Y2H) [PMID 17145710]; DNAJA2 (Y2H) [PMID 17145710]; PCMT1 (Y2H) [PMID 17145710]; PDZK1 [PMID 11051556, 12471024]; MS4A5 (Y2H) [PMID 17145710]; ATXN2L (Y2H) [PMID 17145710]; SORL1 (Y2H) [PMID 17145710]; SLC9A2 (Y2H) [PMID 17145710]; AP1B1 (Y2H) [PMID 17145710]; CEP170 (Y2H) [PMID 17145710]; HCLS1 (Y2H) [PMID 17145710]; CD59 (Y2H) [PMID 17145710]; GNAI2 (Y2H) [PMID 17145710]; GNA11 (Y2H) [PMID 17145710]; GRN (Y2H) [PMID 17145710]; EXO1 (Y2H) [PMID 17145710]; LPAR2 (Y2H) [PMID 16203867, 17145710]; LRRFIP2 (Y2H) [PMID 17145710]; TRIP12 (Y2H) [PMID 17145710]; NHERF2 (Y2H) [PMID 12369822, 16203867, 17145710]; NHERF1 (Y2H) [PMID 9671706, 12471024, 17145710]